Ortholog: coiled-coil-helix-coiled-coil-helix domain-containing protein 10
KEGG ortholog K22759
Symbol: CHCHD10

Pathways:
Integrated stress response (ISR) signaling pathway (map04156)
Amyotrophic lateral sclerosis (map05014)

Diseases:
Spinal muscular atrophy (H00455)
Frontotemporal dementia and amyotrophic lateral sclerosis (H02342)
Autosomal dominant isolated mitochondrial myopathy (H03051)

Functional classification:
KEGG Orthology (KO) > Brite Hierarchies > Protein families: genetic information processing > Mitochondrial biogenesis
Mitochondrial biogenesis > Mitochondrial protein import machinery > Inner mambrane > Other inner membrane factors

Genes in model organisms:
Homo sapiens (human): CHCHD10
Mus musculus (house mouse): Chchd10
Arabidopsis thaliana (thale cress): AT5G64400
Rattus norvegicus (rat): Chchd10
Danio rerio (zebrafish): chchd10

References:
Genin EC et al. CHCHD10 mutations promote loss of mitochondrial cristae junctions with impaired mitochondrial genome maintenance and inhibition of apoptosis. EMBO Mol Med 8:58-72 (2016) doi:10.15252/emmm.201505496
Martherus RS et al. Functional annotation of heart enriched mitochondrial genes GBAS and CHCHD10 through guilt by association. Biochem Biophys Res Commun 402:203-8 (2010) doi:10.1016/j.bbrc.2010.09.109
Bannwarth S et al. A mitochondrial origin for frontotemporal dementia and amyotrophic lateral sclerosis through CHCHD10 involvement. Brain 137:2329-45 (2014) doi:10.1093/brain/awu138
